Organism: Clostridium novyi (strain NT)

Sub-pathway: L-glutamate 5-semialdehyde from L-glutamate
Step 1 of 2: Glutamate 5-kinase, gene proB (NT01CX_0902), UniProt A0PXA5, EC 2.7.2.11
  L-glutamate + ATP = L-glutamyl 5-phosphate + ADP [RHEA:14877]
  Location: Cytoplasm
  Evidence for the pathway: by sequence model
Step 2 of 2: Gamma-glutamyl phosphate reductase, gene proA (NT01CX_0901), UniProt A0PXA4, EC 1.2.1.41
  L-glutamate 5-semialdehyde + phosphate + NADP(+) = L-glutamyl 5-phosphate + NADPH + H(+) [RHEA:19541]
  Location: Cytoplasm
  Evidence for the pathway: by sequence model

Pathway: L-proline biosynthesis (amino-acid biosynthesis) in Clostridium novyi (strain NT).
